Phenylephrine
Bos taurus, Comparative Toxicogenomics Database, MeSH D010656

Interactions in context:
- NOS3 protein affects the susceptibility to [Alloxan co-treated with Phenylephrine co-treated with Acetylcholine] (PMID 10704171)
